Reaction: a 1H-pyrrole-2-carbonyl-[PltL prolyl-carrier protein] (MNXM1089806) + 2 FADH2 (MNXM1105762) + 6 H(+) (MNXM1) + 2 O2 (MNXM735438) + 2 chloride (MNXM735978) = 2 FAD (MNXM1364149) + O-[S-(4,5-dichloropyrrole-2-carbonyl)pantetheine-4'-phosphoryl]serine residue (MNXM742329) + 4 H2O (WATER)
Mass and charge balanced.
Compounds:
- a 1H-pyrrole-2-carbonyl-[PltL prolyl-carrier protein] (MNXM1089806; metacycM:PltL-pyrrole-2-carboxylate), C19H28N4O9PS*2, charge -1, SMILES [*]N[C@@H](COP(=O)([O-])OCC(C)(C)[C@@H](O)C(=O)NCCC(=O)NCCSC(=O)C1=CC=CN1)C([*])=O
- FADH2 (MNXM1105762; chebi:58307), C27H33N9O15P2, charge -2, SMILES CC1=CC2=C(C=C1C)N(C[C@H](O)[C@H](O)[C@H](O)COP(=O)([O-])OP(=O)([O-])OC[C@H]1O[C@@H](N3C=NC4=C3N=CN=C4N)[C@H](O)[C@@H]1O)C1=C(N2)C(=O)NC(=O)N1
- H(+) (MNXM1; mnx:PROTON), H, charge 1, SMILES [H+]
- O2 (MNXM735438; chebi:15379), O2, charge 0, SMILES O=O
- chloride (MNXM735978; chebi:17996), Cl, charge -1, SMILES [Cl-]
- FAD (MNXM1364149; chebi:57692), C27H33N9O15P2, charge 0, SMILES CC1=CC2=C(C=C1C)N(C[C@H](O)[C@H](O)[C@H](O)COP(=O)(O)OP(=O)(O)OC[C@H]1O[C@@H](N3C=NC4=C3N=CN=C4N)[C@H](O)[C@@H]1O)C1=NC(=O)NC(=O)C1=N2
- O-[S-(4,5-dichloropyrrole-2-carbonyl)pantetheine-4'-phosphoryl]serine residue (MNXM742329; chebi:140219), C19H26Cl2N4O9PS*2, charge -1, SMILES [*]N[C@@H](COP(=O)([O-])OCC(C)(C)[C@@H](O)C(=O)NCCC(=O)NCCSC(=O)C1=CC(Cl)=C(Cl)N1)C([*])=O
- H2O (WATER; mnx:WATER), H2O, charge 0, SMILES [H]O[H]

The same reaction in each source database:
- MetaCyc: a 1H-pyrrole-2-carbonyl-[PltL prolyl-carrier protein] + 2 chloride + 2 dioxygen + 2 FADH2 => a 4,5-dichloro-1H-pyrrole-2-carbonyl-[PltL prolyl-carrier protein] + 4 H2O + 2 FAD

Names: 1H-pyrrole-2-carbonyl-[peptidyl-carrier protein] chlorinase
EC numbers: 1.14.19.56 (1H-pyrrole-2-carbonyl-[peptidyl-carrier protein] chlorinase)
Source identifiers: MetaCyc RXN-19067
MetaNetX MNXR164183
